MNXR154020: Trans 4 Hydroxy D proline transport via ABC system

Reaction: H(+) [side 1] + ADP [side 1] + trans-4-hydroxy-L-proline [side 1] + phosphate [side 1] = ATP [side 1] + trans-4-hydroxy-L-proline [side 2] + H2O [side 1]
Mass and charge balanced. Transport between compartments.

The same reaction in each source database:
- BiGG 4HPROLTabcpp (Trans 4 Hydroxy D proline transport via ABC system): ADP C10H12N5O10P2 [cytosol] + H+ [cytosol] + Phosphate [cytosol] + Trans 4 Hydroxy L proline C5H9NO3 [cytosol] = ATP C10H12N5O13P3 [cytosol] + H2O H2O [cytosol] + Trans 4 Hydroxy L proline C5H9NO3 [periplasm]
